Network: HIV Tat to intrinsic apoptotic pathway
KEGG network element N00451, Homo sapiens
Type: Pathogen

Definition:
Tat -| (BCL2,BCL2L1)

Steps:
(1) Tat (tat) inhibits (BCL2,BCL2L1).

Perturbants:
  K19258 (Tat)  tat; HIV-1 protein Tat

Genes:
  BCL2; BCL2, apoptosis regulator (GeneID 596)
  BCL2L1; BCL2 like 1 (GeneID 598)

Network maps:
  Human immunodeficiency virus 1 (HIV-1) (nt06161)

Pathways:
  Human immunodeficiency virus 1 infection (hsa05170)

Diseases:
  HIV infection (H01563)

References:
  Abbas W and Herbein G. T-Cell Signaling in HIV-1 Infection. Open Virol J 7:57-71 (2013) doi:10.2174/1874357920130621001
  Gougeon ML. Apoptosis as an HIV strategy to escape immune attack. Nat Rev Immunol 3:392-404 (2003) doi:10.1038/nri1087
  Fevrier M et al. CD4+ T cell depletion in human immunodeficiency virus (HIV) infection: role of apoptosis. Viruses 3:586-612 (2011) doi:10.3390/v3050586
